# L20_leader - Staphylococcaceae

Organism: Staphylococcaceae
Source: RegPrecise 3
Regulator type: RNA regulatory element
Genomes: Staphylococcus aureus subsp. aureus N315 (3 genes); Staphylococcus epidermidis ATCC 12228 (3 genes); Staphylococcus haemolyticus JCSC1435 (3 genes); Staphylococcus saprophyticus subsp. saprophyticus ATCC 15305 (3 genes); Staphylococcus carnosus subsp. carnosus TM300 (3 genes); Macrococcus caseolyticus JCSC5402 (3 genes); Staphylococcus capitis SK14 (3 genes)

Regulated gene orthologs, most conserved first:
- infC (Translation initiation factor 3): 7 of 7 genomes (SA1504, SE1355, SH1245, SSP1084, Sca_1286, MCCL_1345, STACA0001_2347)
- rpmI (LSU ribosomal protein L35p): 7 of 7 genomes (SA1503, SE1354, SH1246, SSP1085, Sca_1285, MCCL_1344, STACA0001_2348)
- rplT (LSU ribosomal protein L20p): 7 of 7 genomes (SA1502, SE1353, SH1247, SSP1086, Sca_1284, MCCL_1343, STACA0001_2349)

Biological process: Ribosome biogenesis
Regulator family: RF00558
